penicillin breakdown in Escherichia coli BW2952
Subsystem of iBWG_1329, a genome-scale metabolic model of Escherichia coli BW2952. It holds 2 reactions and 4 genes.

- Penicillin G [extracellular space] <-> Penicillin G [periplasm]. Penicillin transport via outer membrane porin, encoded by BWG_RS01230 or BWG_RS04355 or BWG_RS06685 or BWG_RS10995.
- 6 Aminopenicillanic acid [extracellular space] <-> 6 Aminopenicillanic acid [periplasm]. 6 aminopenicillanic acid transport via outer membrane porin, encoded by BWG_RS01230 or BWG_RS04355 or BWG_RS06685 or BWG_RS10995.